Target: COL4A1
Organism: Homo sapiens
Identifier: P02462
Protein name: Collagen alpha-1(IV) chain

Regulation collected from pathway and interaction resources:
1. COLGALT1 (Procollagen galactosyltransferase 1) activates COL4A1 [SIGNOR; PMID 19075007]
2. COLGALT2 (Procollagen galactosyltransferase 2) activates COL4A1 [SIGNOR; PMID 19075007]
3. VWF (von Willebrand factor) acts on COL4A1 [Cellinker; PMID 19286885]
4. AR (Androgen receptor) regulates transcription of COL4A1 [HTRIdb; PMID 20610535]
5. EGR1 (Early growth response protein 1) induces transcription of COL4A1 [PAZAR, SIGNOR, DoRothEA confidence D; PMID 21931594]
6. LMX1B (LIM homeobox transcription factor 1-beta) induces transcription of COL4A1 [TRRUST, DoRothEA confidence D; PMID 12602071]
7. MYC (Myc proto-oncogene protein) induces transcription of COL4A1 [DoRothEA-A, HTRI, HTRIdb, RegNetwork, TRED, DoRothEA confidence A; PMID 12695333]
8. TP73 (Tumor protein p73) regulates transcription of COL4A1 [HTRIdb; PMID 21245298]
9. hsa-miR-29a-3p targets the mRNA of COL4A1 [miRTarBase; PMID 20067797, 22745231]
10. hsa-miR-29b targets the mRNA of COL4A1 [miRTarBase; PMID 20657750, 22745231]
11. hsa-miR-29c targets the mRNA of COL4A1 [miR2Disease, miRTarBase, miRecords; PMID 18390668, 22745231]
12. hsa-miR-21 targets the mRNA of COL4A1 [miRTarBase; PMID 22573493]
13. hsa-miR-767-5p targets the mRNA of COL4A1 [miRTarBase; PMID 22745231]
14. Binding partners, no direction known: COCH [DOMINO, SPIKE; PMID 19013156]; COL4A1 [HINT, HPRD; PMID 12011424, 30443360]; COL4A2 [HINT, HPRD, Lit-BM-17; PMID 12011424, 30443360]; FBLN2 [HPRD, SPIKE; PMID 7500359, 16713569]; MATN2 [HPRD, SPIKE; PMID 12180907, 16713569]

Intercellular roles and location: cell surface ligand, ecm, extracellular, intracellular, secreted